Type: chemical
Organism: Homo sapiens

Targets:
- [this chemical] down-regulates the activity of TOP2A by chemical inhibition. PMID 1329225
- [this chemical] down-regulates the activity of TOP2B by chemical inhibition. PMID 1329225

Regulator: teniposide
Identifier: CHEBI:75988